Reaction: Cyanide + Piperonal <-> 2-(Benzo[d][1,3]dioxol-6-yl)-2(S)-hydroxyacetonitrile (SABIO-RK)

Baliospermum montanum: (S)-hydroxynitrile lyase (EC 4.1.2.47).
  - Piperonal + Cyanide => 2-(Benzo[d][1,3]dioxol-6-yl)-2(S)-hydroxyacetonitrile; rate law Michaelis-Menten; recombinant; pH 4, 25 °C; Km(Piperonal) 0.0157 M, Vmax 0.0031 mol s^-1 g^-1, kcat/Km(Piperonal) 5820 M^-1 s^-1, concentration(Piperonal) 0 to 0.1 M, kcat 91.4 s^-1